Curated chemical-gene interactions, Comparative Toxicogenomics Database
Organism: Homo sapiens

The compound results in decreased activity of protein:
- CSNK2A2, DYRK1A, DYRK1B, DYRK2, TNIK (PMID 34344863)

The compound results in decreased phosphorylation of protein:
- AKT1, CCND1, DYRK1B (PMID 34344863)

The compound results in decreased expression of protein:
- AXIN2, MYC (PMID 34344863)

The compound results in increased cleavage of protein:
- CASP3, PARP1 (PMID 34344863)

The compound affects the folding of protein:
- CSNK2A1 (PMID 34344863)

Interactions in context:
- the compound results in decreased expression of and results in decreased phosphorylation of CCND1 protein (PMID 34344863)
- the compound results in decreased expression of and results in decreased phosphorylation of CDKN1B protein (PMID 34344863)
- [the compound affects the folding of CSNK2A1 protein] inhibits the reaction [CSNK2A1 protein binds to CSNK2A2 protein] (PMID 34344863)
- the compound binds to and results in decreased activity of CSNK2A1 protein (PMID 34344863)
- the compound inhibits the reaction [[CSNK2A1 protein binds to CSNK2A2 protein] binds to [CSNK2B protein binds to CSNK2B protein]] (PMID 34344863)
- the compound results in decreased expression of and results in decreased phosphorylation of DYRK1A protein (PMID 34344863)
- benzyloxycarbonyl-valyl-alanyl-aspartic acid inhibits the reaction [the compound results in increased cleavage of PARP1 protein] (PMID 34344863)

Effects on cell and tissue processes:
- the compound inhibits the reaction [Paclitaxel results in decreased cell population proliferation], in Breast, Cell Line, Tumor (PMID 34344863)
- the compound results in decreased cell population proliferation, in Breast, Stem Cells, Cell Line, Tumor, Spheroids, Cellular (PMID 34344863)
- the compound results in decreased cell population proliferation, in Breast, Stem Cells, Cell Line, Tumor (PMID 34344863)
- the compound results in decreased cell population proliferation, in Breast, Tumor Cells, Cultured, Spheroids, Cellular (PMID 34344863)
- the compound results in decreased cell population proliferation, in Breast, Cell Line, Tumor (PMID 34344863)
- the compound results in decreased cellular metabolic process, in MCF-7 Cells (PMID 34344863)
- [the compound affects mitotic cell cycle process] which results in increased G2/M transition of mitotic cell cycle, in Breast, Cell Line, Tumor (PMID 34344863)
- the compound affects mitotic cell cycle process, in Breast, Cell Line, Tumor (PMID 34344863)
- [the compound affects mitotic cell cycle process] which results in decreased mitotic G1 phase, in Breast, Cell Line, Tumor (PMID 34344863)
- [the compound affects mitotic cell cycle process] which results in decreased mitotic S phase, in Breast, Cell Line, Tumor (PMID 34344863)
- the compound affects mitotic centrosome separation, in HeLa Cells (PMID 34344863)
- the compound affects mitotic spindle assembly, in HeLa Cells (PMID 34344863)
- the compound inhibits the reaction [[CSNK2A1 protein co-treated with CSNK2A2 protein co-treated with CSNK2B protein co-treated with CSNK2B protein] results in increased tubulin complex assembly] (PMID 34344863)

Compound: multi-kinase inhibitor 108600 (MeSH C000718871)
